MNXR95739: Aldehyde dehydrogenase hexadecanal NAD

Reaction: hexadecanoate (MNXM108) + NADH (MNXM10) + 2 H(+) (MNXM1) = hexadecanal (MNXM528) + NAD(+) (MNXM8) + H2O (WATER)
Mass and charge balanced.
Compounds:
- hexadecanoate (MNXM108; chebi:7896), C16H31O2, charge -1, SMILES CCCCCCCCCCCCCCCC(=O)[O-]
- NADH (MNXM10; chebi:57945), C21H27N7O14P2, charge -2, SMILES NC(=O)C1=CN([C@@H]2O[C@H](COP(=O)([O-])OP(=O)([O-])OC[C@H]3O[C@@H](N4C=NC5=C4N=CN=C5N)[C@H](O)[C@@H]3O)[C@@H](O)[C@H]2O)C=CC1
- H(+) (MNXM1; mnx:PROTON), H, charge 1, SMILES [H+]
- hexadecanal (MNXM528; chebi:17600), C16H32O, charge 0, SMILES CCCCCCCCCCCCCCCC=O
- NAD(+) (MNXM8; chebi:57540), C21H26N7O14P2, charge -1, SMILES NC(=O)C1=CC=C[N+]([C@@H]2O[C@H](COP(=O)([O-])OP(=O)([O-])OC[C@H]3O[C@@H](N4C=NC5=C4N=CN=C5N)[C@H](O)[C@@H]3O)[C@@H](O)[C@H]2O)=C1
- H2O (WATER; mnx:WATER), H2O, charge 0, SMILES [H]O[H]
EC numbers: 1.2.1.3 (aldehyde dehydrogenase (NAD(+))); 1.2.1.48 (long-chain-aldehyde dehydrogenase); 1.2.1.5 (aldehyde dehydrogenase [NAD(P)(+)])

The same reaction in each source database:
- BiGG ALDD16 (Aldehyde dehydrogenase hexadecanal NAD): 2 H+ + Hexadecanoate (n-C16:0) + Nicotinamide adenine dinucleotide - reduced = H2O H2O + Nicotinamide adenine dinucleotide + Hexadecanal C16H32O
- KEGG R01704 (palmitaldehyde:NAD+ oxidoreductase): Hexadecanal + NAD+ + H2O <=> Hexadecanoic acid + NADH + H+
- MetaCyc RXN-16655: hexadecanal + NAD+ + H2O => palmitate + NADH + 2 H+
- Rhea 33739: hexadecanoate + NADH + 2 H(+) = hexadecanal + NAD(+) + H2O
- SABIO-RK 1816: NAD+ + H2O + 16-Hexadecanal = NADH + H+ + Palmitate
- ModelSEED rxn01247 (Palmitaldehyde:NAD+ oxidoreductase; R01704; aldehyde dehydrogenase (hexadecanal, NAD)): H2O + NAD + Hexadecanal = NADH + 2 H+ + Palmitate
- ModelSEED rxn33593 (Palmitaldehyde:NAD+ oxidoreductase; aldehyde dehydrogenase (hexadecanal, NAD); rxn665_p): H2O + NAD + Hexadecanal = NADH + 2 H+ + Palmitate
- ModelSEED rxn33600 (Palmitaldehyde:NAD+ oxidoreductase; aldehyde dehydrogenase (hexadecanal, NAD); rxn665_r): H2O + NAD + Hexadecanal = NADH + 2 H+ + Palmitate
- VMH PMAHOR: Water + Nicotinamide adenine dinucleotide + hexadecanal => 2 h + Nicotinamide adenine dinucleotide - reduced + Hexadecanoate (n-C16:0)
